Heme O biosynthesis in Buchnera aphidicola subsp. Acyrthosiphon pisum (strain 5A)

Class: Porphyrin-containing compound metabolism

Sub-pathway: heme O from protoheme
Step 1 of 1: Protoheme IX farnesyltransferase, gene cyoE (BUAP5A_461), UniProt B8D9P5, EC 2.5.1.141
  heme b + (2E,6E)-farnesyl diphosphate + H2O = Fe(II)-heme o + diphosphate [RHEA:28070]
  Location: Cell membrane; Multi-pass membrane protein
  Function: Converts heme B (protoheme IX) to heme O by substitution of the vinyl group on carbon 2 of heme B porphyrin ring with a hydroxyethyl farnesyl side group.
  Evidence for the pathway: by sequence model
